Acibenzolar-S-Methyl: biotransformation pathway (enviPath, EAWAG-SOIL)

The rate of degradation in soil of acibenzolar-S-methyl was evaluated during the original EU review. Additional data were not required as a result of the review, however to overcome some deficiencies (lack of replicates, soil < 7 and unidentified peak) of the initial degradation studies, an additional laboratory soil degradation study has been performed (Miner, 2102). The new study confirmed the main route of degradation of acibenzolar-S-methyl via hydrolysis to the transient acid metabolite CGA210007, formed at levels up to 95% applied radioactivity. Subsequent hydroxylation of CGA210007 in this study led to the observation of a new soil metabolite, SYN546642, which was observed at levels up to 39% applied radioactivity. The fate of acibenzolar-S-methyl under strict anaerobic conditions is unknown while the degradation of CGA210007 was shown null. However, such condition is not likely to occur and last for the intended use (during the Spring and Summer months when the compound is applied). In conclusion, only two major metabolites of acibenzolar-S-methyl, CGA210007 and SYN546642, are observed under aerobic soil conditions. The formation and degradation of non-extractable (bound) residues and mineralisation to carbon dioxide (19-23% AR for NER and 46-53. for CO2 at 125 DAT) represent the main overall pathway for the metabolism of acibenzolar-S-methyl.